Pathway figure: Signature genes associated with immunological non-responsiveness to anti-retroviral therapy in HIV-1 subtype-c infection
Paper: Signature genes associated with immunological non-responsiveness to anti-retroviral therapy in HIV-1 subtype-c infection. Sukhvinder Singh, et al. PLoS One. 2020;15(6):e0234270. PMC7313746, Fig 4
Possible Homo sapiens genes, matched automatically to the figure's text: TIPIN, RECQL, CENPK, TIMELESS, GSK3B, HNRNPA0, MDM2, RPL4, RPS3A, SATB1, RPL39, RPS15A, UBC, ITGB1, TOMM7, ITGA4, DSP, RPS24, ITGA6

Caption: String analysis was performed to study the protein-protein interaction. Downregulation of proteins differentially expressed in immunological failure HIV-1 subtype-C patients as compared to ART-R. Briefly, protein-protein interaction revealed four clusters with distinct biological functions. Group 1: Molecules involved in viral transcription, viral genome expression, and translation termination or inhibition. Group 2: Molecule involved in the cell cycle process. Group3: CD4-positive, alpha-beta T-cell differentiation, and activation. Lymphoid enhancer-binding factor 1 (LEF-1). Group 4: Integrin-mediated signaling pathway.
